Curated chemical-gene interactions, Comparative Toxicogenomics Database
Organism: Pimephales promelas

Effects on cell and tissue processes:
- [carvone results in increased glutathione metabolic process] which results in decreased abundance of the compound, in Tissues (PMID 27750016)
- [dinoseb results in increased glutathione metabolic process] which results in decreased abundance of the compound, in Tissues (PMID 27750016)
- [indene affects glutathione metabolic process] which results in decreased abundance of the compound, in Tissues (PMID 27750016)

Compound: Glutathione (MeSH D005978)
